Presence of Cholesterol in Non-Animal Organisms: Identification and Quantification of Cholesterol in Crude Seed Oil from Perilla frutescens and Dehydrated Pyropia tenera
Presence of Cholesterol in Non-Animal Organisms: Identification and Quantification of Cholesterol in Crude Seed Oil from Perilla frutescens and Dehydrated Pyropia tenera. Min-Ji Oh, et al. Molecules. 2021 Jun;26(12):3767. PMC8234223, F5

Suggested cholesterol synthesis pathway in algae and plants. This Figure is adapted from Sonawane et al. [], Yoshida et al. [], and Belcour et al. [].
